Pathway: L-threonine biosynthesis
Organism: Chlorobaculum tepidum (strain ATCC 49652 / DSM 12025 / NBRC 103806 / TLS) (Chlorobium tepidum)

Class: Amino-acid biosynthesis

Sub-pathway: L-threonine from L-aspartate
Step 4 of 5: Homoserine kinase, gene thrB (CT2034), UniProt Q8KAW7, EC 2.7.1.39
  L-homoserine + ATP = O-phospho-L-homoserine + ADP + H(+) [RHEA:13985]
  Location: Cytoplasm
  Evidence for the pathway: by sequence model
